A compound

Properties:
- Formula: C27H44O2
- Exact mass: 400.3341
- Mol weight: 400.64

Reactions:
- this compound + 2 Reduced adrenal ferredoxin + 2 H+ + Oxygen <=> Calcitriol + Oxidized adrenal ferredoxin + H2O (R03610, EC 1.14.15.18)
- this compound + [Oxidized NADPH---hemoprotein reductase] + H2O <=> Vitamin D3 + [Reduced NADPH---hemoprotein reductase] + Oxygen (R03611, EC 1.14.14.24)
- this compound + 2 Reduced adrenal ferredoxin + 2 H+ + Oxygen <=> Secalciferol + 2 Oxidized adrenal ferredoxin + H2O (R09516, EC 1.14.15.16)
- Vitamin D3 + Oxygen + 2 Reduced ferredoxin + 2 H+ <=> this compound + 2 Oxidized ferredoxin + H2O (R11458, EC 1.14.15.22)
- this compound + Oxygen + 2 Reduced ferredoxin + 2 H+ <=> Calcitriol + 2 Oxidized ferredoxin + H2O (R11459, EC 1.14.15.22)

Pathways:
- Steroid biosynthesis (map00100)
- Metabolic pathways (map01100)
- Biosynthesis of secondary metabolites (map01110)
- Parathyroid hormone synthesis, secretion and action (map04928)
- Tuberculosis (map05152)

Modules:
- Cholecalciferol biosynthesis (M00103)

Classification:
- Lipids > ST  Sterol lipids > ST03 Secosteroids > ST0302 Vitamin D3 and derivatives
- Anatomical Therapeutic Chemical (ATC) classification > A ALIMENTARY TRACT AND METABOLISM > A11 VITAMINS > A11C VITAMIN A AND D, INCL. COMBINATIONS OF THE TWO > A11CC Vitamin D and analogues > A11CC06 this compound
- Anatomical Therapeutic Chemical (ATC) classification > H SYSTEMIC HORMONAL PREPARATIONS, EXCL. SEX HORMONES AND INSULINS > H05 CALCIUM HOMEOSTASIS > H05B ANTI-PARATHYROID AGENTS > H05BX Other anti-parathyroid agents > H05BX05 this compound

This compound is Calcidiol.
KEGG compound C01561
Also called: 25-Hydroxyvitamin D3; Calcifediol; Calcifediol anhydrous; (3S,5Z,7E)-9,10-Seco-5,7,10(19)-cholestatriene-3,25-diol

Comment:
- ATC code: A11CC06 H05BX05
- Drug group: DG00124

Cross-references:
- CAS: 19356-17-3
- PubChem: 4719
- LIPIDMAPS: LMST03020246
- KNApSAcK: C00040805
- PDB-CCD: VDY[PDBj]
- NIKKAJI: J9.697K
